ethyl butyrate
Mus musculus, Comparative Toxicogenomics Database, MeSH C045572

Effects on cell and tissue processes:
- ethyl butyrate results in decreased cellular metabolic process, in Neural Stem Cells (PMID 30808901)
